Regulated entity: MAP4K1
Type: protein
Organism: Homo sapiens
Identifier: Q92918
Protein name: Mitogen-activated protein kinase kinase kinase kinase 1

Curated causal relations that act on it:
- CRK (Adapter molecule crk) up-regulates MAP4K1 by binding.
  Evidence (PMID 9891069; Homo sapiens, T-lymphocyte; HPK1 phosphorylated Crk mainly on threonine and weakly on serine): We found that hpk1 interacted with crk and crkl adaptor proteins in vitro and in vivo and that the proline-rich motifs within hpk1 were involved in the differential interaction of hpk1 with the crk proteins and grb2. Crk and crkl not only activated hpk1 but also synergized with hpk1 in the activation of jnk.
- CRKL (Crk-like protein) up-regulates MAP4K1 by binding.
  Evidence (PMID 9891069; Homo sapiens, T-lymphocyte; HPK1 phosphorylated CrkL mainly on serine and weakly on threonine): We found that hpk1 interacted with crk and crkl adaptor proteins in vitro and in vivo and that the proline-rich motifs within hpk1 were involved in the differential interaction of hpk1 with the crk proteins and grb2. Crk and crkl not only activated hpk1 but also synergized with hpk1 in the activation of jnk.
- GRB2 (Growth factor receptor-bound protein 2) up-regulates MAP4K1 by binding.
  Evidence (PMID 9891069; Homo sapiens, T-lymphocyte): The first and second proline-rich motifs containing the grb2 n-sh3-binding consensus sequence (-p-x-x-p-x-r/k-) were implicated in the binding of hpk1 to grb2.
- ABL1 (Tyrosine-protein kinase ABL1) up-regulates the activity of MAP4K1 by phosphorylation at Tyr232 (FLMTKSGyQPPRLKE).
  Evidence (PMID 11278340; Homo sapiens, HEK-293 cell): C-Abl phosphorylates HPK1 in cytoplasm and stimulates HPK1 activity. the c-Abl phosphorylation site (YXXP) in HPK1 (Y232QPP; aa 232–235) is localized in HPK1-KD
- LYN (Tyrosine-protein kinase Lyn) up-regulates the activity of MAP4K1 by phosphorylation at Tyr381 (SESSDDDyDDVDIPT).
  Evidence (PMID 11514608; Chlorocebus aethiops): BCR ligation induced rapid tyrosine-phosphorylation of HPK1 mainly by Syk and Lyn, resulting in its association with BASH and catalytic activation. Tyr-379 within HPK1 is essential for binding to BASH and thus strongly suggest that the DDDYDDV sequence containing the phosphorylated Tyr-379 is the binding site for the BASH SH2 domain.
- MAP4K1 (Mitogen-activated protein kinase kinase kinase kinase 1) up-regulates MAP4K1 by phosphorylation at Thr165 (ISAQIGAtLARRLSF).
  Evidence (PMID 15743830; Homo sapiens, T-lymphocyte): Activation of hematopoietic progenitor kinase 1 involves relocation, autophosphorylation, and transphosphorylation by protein kinase d1.
- SYK (Tyrosine-protein kinase SYK) up-regulates the activity of MAP4K1 by phosphorylation at Tyr381 (SESSDDDyDDVDIPT).
  Evidence (PMID 11514608; Homo sapiens): BCR ligation induced rapid tyrosine-phosphorylation of HPK1 mainly by Syk and Lyn, resulting in its association with BASH and catalytic activation. BCR-mediated activation of HPK1 was impaired in Syk- or BASH-deficient B cells. The functional SH2 domain of BASH and Tyr-379 within HPK1 which we identified as a Syk-phosphorylation site were both necessary for interaction of both proteins and efficient HPK1 activation after BCR stimulation.